Complex: Vangl2-Dvl3 complex
Organism: Mus musculus
Source: CORUM 5.0

Subunits:
- Dvl3
- Vangl2